L-histidine degradation into L-glutamate in Burkholderia lata (strain ATCC 17760 / DSM 23089 / LMG 22485 / NCIMB 9086 / R18194 / 383)

Class: Amino-acid degradation

Sub-pathway: N-formimidoyl-L-glutamate from L-histidine
Step 1 of 3: Histidine ammonia-lyase, gene hutH (Bcep18194_A5482), UniProt Q39EP0, EC 4.3.1.3
  L-histidine = trans-urocanate + NH4(+) [RHEA:21232]
  Location: Cytoplasm
  Evidence for the pathway: by sequence model
Step 3 of 3: Imidazolonepropionase, gene hutI (Bcep18194_A5478), UniProt Q39EP4, EC 3.5.2.7
  4-imidazolone-5-propanoate + H2O = N-formimidoyl-L-glutamate [RHEA:23660]
  Cofactors: Zn(2+), Fe(3+)
  Location: Cytoplasm
  Evidence for the pathway: by sequence model
